*Benzoate Degradation in an unnamed organism
Subsystem of  (BioModels MODEL2408040003), a genome-scale metabolic model of an unnamed organism. It holds 6 reactions and 7 genes.

reaction | equation | compartment | EC | gene rule | PMID
HBCOADm: (S)-3-Hydroxybutanoyl-CoA:NADP+ oxidoreductase | NADP+ + S 3 Hydroxybutyryl CoA -> H + Nicotinamide adenine dinucleotide phosphate reduced + Acetoacetyl_CoA | mitochondria | 1.1.1.157 | LdBPK_361200 | -
KEPTATm: Ketopimeloyl Acetyltransferase | Coenzyme_A + 3 Oxopimeloyl CoA -> Acetyl_CoA + 5 H + Glutaryl_CoA | mitochondria | 2.3.1.- | LdBPK_250020 or LdBPK_050180 | -
NTRLASE4: nitrilase | 2 H2O + Benzonitrile -> Ammonium + Benzoate | cytosol | 3.5.5.1 | LdBPK_262290 | -
ECOAH16m: enoyl-CoA hydratase, bacterial | H2O + H + 2 Methylprop 2 enoyl CoA <-> S 3 Hydroxyisobutyryl CoA | mitochondria | 4.2.1.17 | LdBPK_292420 or LdBPK_261530 or LdBPK_350360 | -
ECOAH17m: 2-Methylprop-2-enoyl-CoA (2-Methylbut-2-enoyl-CoA) | H2O + 3 Methylbut 2 enoyl CoA <-> 3 Hydroxyisovaleryl CoA | mitochondria | 4.2.1.17 | LdBPK_292420 or LdBPK_261530 or LdBPK_350360 | -
ECOAH9m: 2-Methylprop-2-enoyl-CoA (2-Methylbut-2-enoyl-CoA) | H2O + trans 2 Methylbut 2 enoyl CoA <-> S 3 Hydroxy 2 methylbutyryl CoA | mitochondria | 4.2.1.17 | LdBPK_261530 or LdBPK_292420 or LdBPK_350360 | -

Genes: LdBPK_361200, LdBPK_250020, LdBPK_050180, LdBPK_262290, LdBPK_292420, LdBPK_261530, LdBPK_350360